MNXR194312: reaction in the MetaNetX namespace

Reaction: L-threonyl-[protein] (MNXM1090235) + UDP-N-acetyl-alpha-D-glucosamine (MNXM1104529) = UDP (MNXM1102128) + 3-O-(N-acetyl-alpha-D-glucosaminyl)-L-threonyl-[protein] (MNXM1135010)
Not balanced or not checked.

The same reaction in each source database:
- Rhea 64688: L-threonyl-[protein] + UDP-N-acetyl-alpha-D-glucosamine = 3-O-(N-acetyl-alpha-D-glucosaminyl)-L-threonyl-[protein] + UDP + H(+)
